Organism: Homo sapiens
Source: miRTarBase
Content: experimentally tested microRNA to target interactions; genes are those of the organism named

Weak evidence from HITS-CLIP, PMID 19536157 (7):
- IGF2 (insulin like growth factor 2)
- MFSD6 (major facilitator superfamily domain containing 6)
- SLC2A8 (solute carrier family 2 member 8)
- SEPTIN5 (septin 5)
- SNN (stannin)
- GIGYF1 (GRB10 interacting GYF protein 1)
- CACNA1E (calcium voltage-gated channel subunit alpha1 E)

Weak evidence from HITS-CLIP, PMID 23824327 (8):
- SPI1 (Spi-1 proto-oncogene)
- ARHGAP35 (Rho GTPase activating protein 35)
- NKX2-3 (NK2 homeobox 3)
- FANCA (FA complementation group A)
- SYT7 (synaptotagmin 7)
- FBXL18 (F-box and leucine rich repeat protein 18)
- FADS1 (fatty acid desaturase 1)
- SPTY2D1 (SPT2 chromatin protein domain containing 1)

Weak evidence from HITS-CLIP, PMID 27418678 (1):
- COPS7B (COP9 signalosome subunit 7B)

Weak evidence from HITS-CLIP, PMID 28735896 (1):
- TP53 (tumor protein p53)

Weak evidence from PAR-CLIP, PMID 20371350 (4):
CCDC47, FRMPD4, LSM3, SMCR8

Weak evidence from PAR-CLIP, PMID 22012620 (2):
- APOBEC3D (apolipoprotein B mRNA editing enzyme catalytic subunit 3D)
- ITPRIP (inositol 1,4,5-trisphosphate receptor interacting protein)

Weak evidence from PAR-CLIP, PMID 22291592 (1):
- RPS6KA2 (ribosomal protein S6 kinase A2)

Weak evidence from PAR-CLIP, PMID 23446348 (1):
PPP3R1

Weak evidence from PAR-CLIP, PMID 23592263 (11):
- ANK1 (ankyrin 1)
- C3orf36 (chromosome 3 putative open reading frame 36)
- CPNE5 (copine 5)
- CYP2B6 (cytochrome P450 family 2 subfamily B member 6)
- GNB1L (G protein subunit beta 1 like)
- GNB2 (G protein subunit beta 2)
- GPRIN1 (G protein regulated inducer of neurite outgrowth 1)
- NKD2 (NKD inhibitor of Wnt signaling pathway 2)
- PHYHIP (phytanoyl-CoA 2-hydroxylase interacting protein)
- RTN4RL2 (reticulon 4 receptor like 2)
- ZBTB7B (zinc finger and BTB domain containing 7B)

Weak evidence from PAR-CLIP, PMID 24398324 (3):
CASP16P VAV3 TMEM127

Weak evidence from PAR-CLIP, PMID 26701625 (2):
MAP4 PPP6R1

Weak evidence from PAR-CLIP, PMID 27292025 (1):
DFFA

microRNA: hsa-miR-5587-3p
